Causal activity model. Organism: Saccharomyces cerevisiae S288C.

1. activity of CPX-964 [direct assay: PMID 10220406]
   occurs in: spindle pole body [PMID 10220406]

Gene products: CPX-964

Model: enabled by CPX-964 Scer